Schematic illustrates the Nrf2–Keap1 signalling pathway
Neuron–Glia Crosstalk in the Regulation of Astrocytic Antioxidative Mechanisms Following CNS Injury. Piotr K. Zakrzewski, et al. Antioxidants (Basel). 2025 Dec;14(12). PMC12729715, F2

The schematic illustrates the Nrf2–Keap1 signalling pathway. (A) In basal conditions, Keap1 binds to the ETGE and DLG motifs on Nrf2, enabling Nrf2 to join the Keap1–Cul3 ubiquitin ligase complex, which tags Nrf2 for degradation via the proteasome. (B) Under oxidative stress conditions, an inducer (oxidation or alkylation) modifies a critical cysteine on Keap1, disrupting Keap1′s inhibitory complexes and preventing Nrf2 ubiquitination. This modification causes a conformational change in Keap1, releasing Nrf2 and preventing its ubiquitination, allowing it to escape degradation. Nrf2 then translocates into the nucleus, binds to the ARE, and activates genes encoding NQO1, HO-1, and GCL subunits C and M, boosting cellular defences against oxidative stress. As a result of oxidative stress, PKC, CSK2, PI3K, JNK, ERK, and p38 can induce phosphorylation-related translocation of Nrf2 to the nucleus

Automatic matches of the figure's words to Homo sapiens gene names (unchecked): CUL3, KEAP1, GCLC, GCLM
